Emerging therapeutic strategies targeting cancer‐associated fibroblasts (CAFs) and stromal modulation
Cancer‐Associated Fibroblasts Functions as Multifunctional Architects of the Tumor Stroma and Represent Emerging Therapeutic Vulnerabilities. Rujiao Liu, et al. Adv Sci (Weinh). 2026 Apr;13(24). PMC13116322, F4

Emerging therapeutic strategies targeting cancer‐associated fibroblasts (CAFs) and stromal modulation. Diverse pharmacological and nanomedicine‐based approaches are developed to target CAF subtypes, remodel the extracellular matrix (ECM), and disrupt tumor‐stroma cross‐talk. CAF depletion and reprogramming: The Bcl‐2 inhibitor ABT‐199 targets senescent CAFs to enhance CD8+ T‐cell infiltration and immunotherapy efficacy. YAP1 inhibition activates NF‐κB p65 to upregulate CXCL9/10/11, promoting the recruitment of CD8+ T cells and inhibiting tumor growth. ECM reconstruction and vascular normalization: P‐DAS nanomedicines and ATF@Pt Lps (cisplatin liposomes) degrade the ECM matrix by downregulating α‐SMA, Collagen I, and Fibronectin, thereby improving drug penetration and antitumor immunity. AEAA‐MSNs@RA/GA normalize tumor vasculature to enhance photosensitizer permeability and alleviate immunodepression. Tranilast micelles diminish tumor stiffness and the TGF‐β pathway, facilitating T‐cell infiltration and drug delivery. Signaling and metabolic intervention: MSC‐lipo inhibits CAF autophagy to reduce IL‐6 and USP14 while upregulating CD274 (PD‐L1), enhancing immunological effects. OBP‐702 induces p53 phosphorylation to trigger CAF apoptosis and suppress metastasis. HA@AT‐Pd reduces IL‐6 secretion to inhibit cancer stem cell (CSC) generation and promote a transition to a quiescent CAF state. Conversely, the Hedgehog inhibitor LDE225 reduces myofibroblastic CAFs (myCAFs) but expands inflammatory CAF (iCAFs) and Tregs, leading to suppressed cytotoxic T‐cell function. Phenotypic normalization: Calcipotriol activates the vitamin D receptor (VDR) receptor to downregulate IL‐8 and the PI3K/Akt pathway, reversing oxaliplatin resistance and promoting tumor cell apoptosis. ATRA targets retinoic acid receptor‐beta (RAR‐β) to suppress myosin light chain 2 (MLC2), inhibiting actomyosin contraction and matrix remodeling to restrict tumor invasion and proliferation

Text mining of the figure suggests these Homo sapiens genes: YAP1, CXCL9, CXCL10, CXCL11, USP14, CD274, PSC
